Organism: Plasmodium falciparum 3D7
Source: Malaria Parasite Metabolic Pathways (MPMP)

Roles in the map and the genes that fill them:
- 13 kda ribonucleoprotein-associated protein, putative: PF3D7_1123900
- eukaryotic translation initiation factor 3 subunit e, putative: PF3D7_0528200 (eukaryotic translation initiation factor 3 subunit E, putative)
- GAR1: PF3D7_1309500 (H/ACA ribonucleoprotein complex subunit 1, putative)
- H/ACA ribonucleoprotein complex subunit 4, putative (EC 5.4.99.-): PF3D7_1417500
- Hsp90: PF3D7_0708400 (heat shock protein 90)
- NOP10: PF3D7_1433000 (H/ACA ribonucleoprotein complex subunit 3, putative)
- p23: PF3D7_1453700 (co-chaperone p23)
- Telomerase RNA: PF3D7_0918500 (telomerase RNA)
- TERT (EC 2.7.7.49): PF3D7_1314200 (telomerase reverse transcriptase)
- TRF1/TRF2: PF3D7_0924800 (telomeric repeat binding factor 1, putative)

Pathway name: Telomerase and some telomerase associated proteins

Category: Genetic Information Processing > Chromosome structure (Mitosis and Chromosome Separation)
